A KEGG ortholog group

Pathways
* PPAR signaling pathway (map03320)

Diseases
* Myopathy with rimmed ubiquitin-positive autophagic vacuolation (H02783)

Name of this ortholog: perilipin-4
KEGG ortholog K20254
Symbol: PLIN4

Genes in model organisms
* Homo sapiens (human): PLIN4
* Mus musculus (house mouse): Plin4
* Rattus norvegicus (rat): Plin4

References
* Wolins NE et al. Adipocyte protein S3-12 coats nascent lipid droplets. J Biol Chem 278:37713-21 (2003) doi:10.1074/jbc.M304025200
